# SLC47A1
Organism: Homo sapiens
Identifier: Q96FL8
Protein name: Multidrug and toxin extrusion protein 1

Regulation collected from pathway and interaction resources:
SP1 (Transcription factor Sp1) activates SLC47A1 [SPIKE; PMID 17855482]
AR (Androgen receptor) regulates transcription of SLC47A1 [HTRIdb; PMID 20610535]

Intercellular roles and location: cell surface, extracellular, intracellular, plasma membrane, receptor, transmembrane